# SahR regulon

Organism: Pseudomonas stutzeri A1501
Source: RegPrecise 3
Regulator type: Transcription factor
Regulation mode: repressor
Size: 2 genes in 1 operons
Method: comparative genomics reconstruction; positions are relative to the first gene's start codon

Regulated operons:
- sahR-metK. Site: ATATCAAAACTTTTTGATAT at -63 (score 7.2). Genes: sahR (PST_3925): Transcriptional regulator of methionine metabolism, ArsR family; metK (PST_3926): S-adenosylmethionine synthetase (EC 2.5.1.6).

Biological process: Methionine metabolism
Effector: S-adenosylhomocysteine
Regulator family: ArsR
Regulator locus tag: PST_3925
Regulog: SahR - Pseudomonadaceae
